MNXR167955: [dimethylamine--corrinoid protein] Co-methyltransferase

Reaction: methyl-Co(III)-[dimethylamine-specific corrinoid protein] (MNXM1090252) + methylamine (MNXM255) = Co(I)-[dimethylamine-specific corrinoid protein] (MNXM1090253) + dimethylamine (MNXM796)
Not balanced or not checked.
Compounds:
- methyl-Co(III)-[dimethylamine-specific corrinoid protein] (MNXM1090252; rheaG:11122)
- methylamine (MNXM255; chebi:59338), CH6N, charge 1, SMILES [H]C([H])([H])[N+]([H])([H])[H]
- Co(I)-[dimethylamine-specific corrinoid protein] (MNXM1090253; rheaG:11123)
- dimethylamine (MNXM796; chebi:58040), C2H8N, charge 1, SMILES C[NH2+]C
EC numbers: 2.1.1.249 ([dimethylamine--corrinoid protein] Co-methyltransferase)

The same reaction in each source database:
- Rhea 41175: Co(I)-[dimethylamine-specific corrinoid protein] + dimethylamine + H(+) = methyl-Co(III)-[dimethylamine-specific corrinoid protein] + methylamine
